Model for the Slc3a2-mediated signaling pathway regulating YSN localization and cell–cell fusion in the YSL
Solute carrier family 3 member 2 (Slc3a2) controls yolk syncytial layer (YSL) formation by regulating microtubule networks in the zebrafish embryo. Aya Takesono, et al. Proc Natl Acad Sci U S A. 2012 Feb 28;109(9):3371-3376. PMC3295254, F5

Model for the Slc3a2-mediated signaling pathway regulating YSN localization and cell–cell fusion in the YSL. (A) Slc3a2 is involved in integrin outside–in signaling, which activates c-Src, which in turn inhibits RhoA. Microtubule arrays in the YSL then are retained, contributing to regular YSN localization and normal cell–cell fusion. (B) slc3a2 knockdown abolishes c-Src activation; hence, microtubule networks in the YSL are disrupted by increased RhoA/ROCK activity in the YSL, thereby causing YSN clustering and enhanced ectopic cell–cell fusion.

Text mining of the figure suggests these Homo sapiens genes: ROCK2, ROCK1, SRC, RHOA
